Reaction: fluorene + O2 = 3,4-dihydroxyfluorene
Mass and charge balanced.
Compounds:
- fluorene (MNXM2827; chebi:28266), C13H10, charge 0, SMILES C1=CC=C2C(=C1)CC1=CC=CC=C12
- O2 (MNXM735438; chebi:15379), O2, charge 0, SMILES O=O
- 3,4-dihydroxyfluorene (MNXM5497; chebi:28752), C13H10O2, charge 0, SMILES OC1=CC=C2CC3=CC=CC=C3C2=C1O

The same reaction in each source database:
- KEGG: Fluorene + Oxygen + 2 H+ <=> 3,4-Dihydroxyfluorene
- ModelSEED: O2 + Fluorene = 3,4-Dihydroxyfluorene

Names: R05541

Source identifiers: KEGG R05541, ModelSEED rxn03830
MetaNetX MNXR109668
